MTF1 (Homo sapiens): relations recorded in Comparative Toxicogenomics Database
Gene-to-gene relations here were derived automatically, often by joining two papers through a shared chemical. They need not mean that one gene acts on the other.

MTF1 catalyses a step that follows the step catalysed by GCLC [PMID 26529669]; SLC11A2 [PMID 12388109, 22562489, 26529669, 28904291]; SLC39A14 [PMID 26529669, 28904291]; SLC39A8 [PMID 22345571, 26102734, 26529669]; SLC47A1 [PMID 26529669, 27871888]; SLC47A2 [PMID 26529669, 27871888]; TNF [PMID 22345571, 26529669]; TRPM7 [PMID 26529669, 32080757]; TRPV5 [PMID 23968883, 26529669]; TRPV6 [PMID 21146870, 23968883, 26529669].
MTF1 controls consumption of cadmium atom [PMID 26529669].
MTF1 controls expression of ATF3 [PMID 32661532]; HMOX1 [PMID 32661532]; MT1A [PMID 19733233]; MT1M [PMID 32661532]; MT2A [PMID 17363595, 32661532]; SLC30A1 [PMID 19733233, 21883094]; XAF1 [PMID 28507149].
MTF1 has its state changed by ABCG2 [PMID 22057392, 28507149, 37660740]; ATOX1 [PMID 22057392, 32278528]; ATP7A [PMID 11350187, 14985339, 15467011, 15923132, 21336677, 22057392 and 5 more]; ATP7B [PMID 16549536, 22057392, 24368744, 24522273, 32278528]; CA1 [PMID 1459136, 16460681, 21883094, 23720494]; CLDN3 [PMID 22057392, 23053666]; CLDN4 [PMID 22057392, 23053666]; EGF [PMID 1459136, 1502195, 16460681, 21883094]; ESR1 [PMID 22057392, 28507149, 31689473]; GCLC [PMID 18556457, 22057392, 24962574, 28507149, 35027733]; HRAS [PMID 12716893, 14971653]; HSPA1B [PMID 1459136, 16460681, 16513158, 21883094]; IFNA1 [PMID 1459136, 16005709, 16460681, 21883094]; IFNA13 [PMID 1459136, 16005709, 16460681, 21883094]; IFNG [PMID 1459136, 16460681, 19306086, 21883094]; IL1A [PMID 1459136, 1502195, 9278552, 16460681, 21883094]; IL1B [PMID 1459136, 1502195, 16460681, 21883094]; IL6 [PMID 1459136, 16460681, 16513158, 20471814, 21333594, 21883094]; LATS1 [PMID 24719451, 27251275, 35027733]; LEP [PMID 1459136, 10965932, 16460681, 21883094]; MCOLN1 [PMID 1459136, 16460681, 20864526, 21883094]; MIR182 [PMID 1459136, 16460681, 21883094, 22045813]; MIR183 [PMID 1459136, 16460681, 21883094, 22045813]; MIR96 [PMID 1459136, 16460681, 21883094, 22045813]; MT1A [PMID 22057392, 22995156, 28507149].
MTF1 has its state changed by MT2A [PMID 20303360, 21328412, 22057392, 28507149]; MTHFR [PMID 22057392, 24583748]; NBDY [PMID 1459136, 16460681, 21883094, 23720494]; NGB [PMID 1459136, 16460681, 19154338, 21883094]; PPCDC [PMID 1459136, 16460681, 21883094, 23720494]; PSEN1 [PMID 1459136, 16460681, 21239495, 21883094]; SCO1 [PMID 21563821, 22057392]; SCO2 [PMID 21563821, 22057392, 23345593]; SELENBP1 [PMID 22057392, 23720494]; SLC11A2 [PMID 1459136, 12388109, 16460681, 19306086, 21883094, 22057392 and 3 more]; SLC30A1 [PMID 1459136, 16460681, 18615482, 21883094]; SLC30A2 [PMID 1459136, 16460681, 17065149, 17126599, 17349999, 19494234 and 2 more]; SLC30A3 [PMID 1459136, 16460681, 17349999, 21883094]; SLC30A5 [PMID 1459136, 16460681, 17234632, 21883094]; SLC30A8 [PMID 1459136, 16460681, 16984975, 21883094]; SLC31A1 [PMID 22057392, 25594011, 32278528]; SLC31A2 [PMID 22057392, 24522273]; SLC39A1 [PMID 1459136, 11301334, 12888280, 14525987, 15322118, 16460681 and 3 more]; SLC39A14 [PMID 22057392, 28507149, 28904291]; SLC39A4 [PMID 1459136, 12801924, 14709598, 15322118, 16460681, 17126599 and 2 more]; SLC39A6 [PMID 1459136, 12839489, 16460681, 17126599, 18272141, 21883094]; SLC39A8 [PMID 1459136, 16460681, 18390834, 18556457, 21883094, 22057392 and 6 more]; SLC47A1 [PMID 22057392, 27871888, 28507149]; SLC47A2 [PMID 22057392, 27871888, 28507149]; SMIM1 [PMID 22057392, 23720494].
MTF1 has its state changed by SP1 [PMID 18556457, 24962574, 35027733]; TNF [PMID 1459136, 7532385, 16460681, 16513158, 19306086, 21883094 and 3 more]; TRPM7 [PMID 1459136, 16460681, 21883094, 22057392, 28507149, 30770447 and 1 more]; TRPV5 [PMID 1459136, 16460681, 21883094, 22057392, 23968883, 28507149]; TRPV6 [PMID 1459136, 16460681, 21146870, 21883094, 22057392, 23968883 and 1 more].
MTF1 is affected by 17beta-estradiol [PMID 25210133, 31614463]; 4,4'-sulfonyldiphenol [PMID 36534918]; Aflatoxin B2 alpha [PMID 30157460]; Bisphenol A diglycidyl ether [PMID 36534918]; Copper [PMID 22057392, 24690739]; Mercury [PMID 16823088]; N,N,N',N'-tetrakis(2-pyridylmethyl)ethylenediamine [PMID 12756304, 12888634, 17018880]; Resveratrol [PMID 12002526]; Selenium [PMID 19244175]; TCEP [PMID 22057392]; Vitamin E [PMID 19244175]; Zinc deficiency [PMID 1459136, 8026472, 9507026, 10605938, 14568174, 16460681 and 8 more]; acrylamide [PMID 28959563, 32763439]; aflatoxin B1 [PMID 27153756, 30157460]; all-trans-retinoic acid [PMID 33167477]; aluminium sulfate (anhydrous) [PMID 15961160]; amiodarone [PMID 35641671]; arsenite(3-) [PMID 25493652]; benzo[a]pyrene [PMID 27901495, 35641671]; bisphenol A [PMID 36534918]; busulfan [PMID 35641671]; cadmium atom [PMID 9507026, 14568174, 17269467, 20688958, 22057392, 25105504 and 4 more]; cadmium dichloride [PMID 24962574, 27647474, 28341147, 29548726, 35027733]; cerium [PMID 35641671]; chromium(6+) [PMID 12716893].
MTF1 is affected by cisplatin [PMID 30871063]; copper(II) oxide [PMID 22077320]; copper(II) sulfate [PMID 19549813, 20599845]; crocidolite asbestos [PMID 29279043, 29523930]; dicrotophos [PMID 28302478]; disulfiram [PMID 24690739]; formaldehyde [PMID 20655997]; glutathione [PMID 9507026]; lead diacetate [PMID 24962574]; methylmercury chloride [PMID 28001369]; nickel atom [PMID 19097988]; nickel sulfate [PMID 24962574]; nitroprusside [PMID 17018880]; paraquat [PMID 35641671]; potassium dichromate [PMID 11678601, 24962574]; silicon dioxide [PMID 23623845]; silver(1+) nitrate [PMID 19733233]; sodium arsenite [PMID 24962574]; succimer [PMID 26378955]; urethane [PMID 28818685]; valproic acid [PMID 17292431, 25979313]; zinc dichloride [PMID 18947441, 35027733]; zinc sulfate [PMID 11213479, 16460681, 17018880, 24962574, 25162517].
MTF1 is in a complex with HSF1; MT1A; MT2A; PPP2CA; SLC30A2; XAF1.